jinfukang (part 5 of 14)
Homo sapiens, Comparative Toxicogenomics Database, MeSH C544151

- [Cisplatin co-treated with jinfukang] results in increased expression of DENND6B mRNA (PMID 27392435)
- [Cisplatin co-treated with jinfukang] results in increased expression of DEPP1 mRNA (PMID 27392435)
- [Cisplatin co-treated with jinfukang] results in increased expression of DFFB mRNA (PMID 27392435)
- [Cisplatin co-treated with jinfukang] results in increased expression of DGAT1 mRNA (PMID 27392435)
- [Cisplatin co-treated with jinfukang] results in decreased expression of DGCR5 mRNA (PMID 27392435)
- [Cisplatin co-treated with jinfukang] results in increased expression of DGCR6 mRNA (PMID 27392435)
- [Cisplatin co-treated with jinfukang] results in increased expression of DGCR6L mRNA (PMID 27392435)
- [Cisplatin co-treated with jinfukang] results in increased expression of DGKA mRNA (PMID 27392435)
- [Cisplatin co-treated with jinfukang] results in decreased expression of DGKE mRNA (PMID 27392435)
- [Cisplatin co-treated with jinfukang] results in increased expression of DGKG mRNA (PMID 27392435)
- [Cisplatin co-treated with jinfukang] results in increased expression of DGLUCY mRNA (PMID 27392435)
- Cisplatin promotes the reaction [jinfukang results in increased expression of DHCR24 mRNA] (PMID 27392435)
- jinfukang promotes the reaction [Cisplatin results in increased expression of DHCR24 mRNA] (PMID 27392435)
- [Cisplatin co-treated with jinfukang] results in increased expression of DHCR7 mRNA (PMID 27392435)
- [Cisplatin co-treated with jinfukang] results in increased expression of DHFR2 mRNA (PMID 27392435)
- [Cisplatin co-treated with jinfukang] results in increased expression of DHRS1 mRNA (PMID 27392435)
- [Cisplatin co-treated with jinfukang] results in increased expression of DHRS13 mRNA (PMID 27392435)
- Cisplatin promotes the reaction [jinfukang results in decreased expression of DHRS2 mRNA] (PMID 27392435)
- jinfukang promotes the reaction [Cisplatin results in decreased expression of DHRS2 mRNA] (PMID 27392435)
- [Cisplatin co-treated with jinfukang] results in decreased expression of DIAPH2 mRNA (PMID 27392435)
- [Cisplatin co-treated with jinfukang] results in decreased expression of DIAPH3 mRNA (PMID 27392435)
- [Cisplatin co-treated with jinfukang] results in decreased expression of DIO2 mRNA (PMID 27392435)
- [Cisplatin co-treated with jinfukang] results in decreased expression of DIP2C mRNA (PMID 27392435)
- [Cisplatin co-treated with jinfukang] results in increased expression of DIPK1B mRNA (PMID 27392435)
- [Cisplatin co-treated with jinfukang] results in increased expression of DKKL1 mRNA (PMID 27392435)
- Cisplatin promotes the reaction [jinfukang results in decreased expression of DLC1 mRNA] (PMID 27392435)
- jinfukang promotes the reaction [Cisplatin results in decreased expression of DLC1 mRNA] (PMID 27392435)
- [Cisplatin co-treated with jinfukang] results in increased expression of DLGAP1-AS1 mRNA (PMID 27392435)
- [Cisplatin co-treated with jinfukang] results in decreased expression of DLX1 mRNA (PMID 27392435)
- [Cisplatin co-treated with jinfukang] results in decreased expression of DLX4 mRNA (PMID 27392435)
- [Cisplatin co-treated with jinfukang] results in increased expression of DMRTA1 mRNA (PMID 27392435)
- [Cisplatin co-treated with jinfukang] results in decreased expression of DNAAF11 mRNA (PMID 27392435)
- [Cisplatin co-treated with jinfukang] results in increased expression of DNAAF19 mRNA (PMID 27392435)
- [Cisplatin co-treated with jinfukang] results in increased expression of DNAAF3 mRNA (PMID 27392435)
- [Cisplatin co-treated with jinfukang] results in decreased expression of DNAH1 mRNA (PMID 27392435)
- [Cisplatin co-treated with jinfukang] results in decreased expression of DNAH17 mRNA (PMID 27392435)
- [Cisplatin co-treated with jinfukang] results in decreased expression of DNAH7 mRNA (PMID 27392435)
- [Cisplatin co-treated with jinfukang] results in increased expression of DNAI3 mRNA (PMID 27392435)
- [Cisplatin co-treated with jinfukang] results in increased expression of DNAJA1 mRNA (PMID 27392435)
- [Cisplatin co-treated with jinfukang] results in decreased expression of DNAJB2 mRNA (PMID 27392435)
- [Cisplatin co-treated with jinfukang] results in decreased expression of DNAJC25-GNG10 mRNA (PMID 27392435)
- [Cisplatin co-treated with jinfukang] results in increased expression of DNASE1L1 mRNA (PMID 27392435)
- [Cisplatin co-treated with jinfukang] results in increased expression of DNASE2 mRNA (PMID 27392435)
- [Cisplatin co-treated with jinfukang] results in decreased expression of DNER mRNA (PMID 27392435)
- [Cisplatin co-treated with jinfukang] results in increased expression of DNMT3B mRNA (PMID 27392435)
- [Cisplatin co-treated with jinfukang] results in increased expression of DNPH1 mRNA (PMID 27392435)
- [Cisplatin co-treated with jinfukang] results in decreased expression of DOCK1 mRNA (PMID 27392435)
- [Cisplatin co-treated with jinfukang] results in decreased expression of DOCK2 mRNA (PMID 27392435)
- [Cisplatin co-treated with jinfukang] results in decreased expression of DOCK3 mRNA (PMID 27392435)
- [Cisplatin co-treated with jinfukang] results in decreased expression of DOCK4 mRNA (PMID 27392435)
- [Cisplatin co-treated with jinfukang] results in increased expression of DOCK8 mRNA (PMID 27392435)
- [Cisplatin co-treated with jinfukang] results in increased expression of DOCK8-AS1 mRNA (PMID 27392435)
- [Cisplatin co-treated with jinfukang] results in decreased expression of DOK3 mRNA (PMID 27392435)
- [Cisplatin co-treated with jinfukang] results in increased expression of DOK4 mRNA (PMID 27392435)
- [Cisplatin co-treated with jinfukang] results in increased expression of DOK7 mRNA (PMID 27392435)
- [Cisplatin co-treated with jinfukang] results in increased expression of DOLK mRNA (PMID 27392435)
- [Cisplatin co-treated with jinfukang] results in decreased expression of DOT1L mRNA (PMID 27392435)
- [Cisplatin co-treated with jinfukang] results in decreased expression of DPF3 mRNA (PMID 27392435)
- [Cisplatin co-treated with jinfukang] results in increased expression of DPH6 mRNA (PMID 27392435)
- [Cisplatin co-treated with jinfukang] results in increased expression of DPP7 mRNA (PMID 27392435)
- [Cisplatin co-treated with jinfukang] results in decreased expression of DPYD mRNA (PMID 27392435)
- [Cisplatin co-treated with jinfukang] results in increased expression of DPYSL4 mRNA (PMID 27392435)
- [Cisplatin co-treated with jinfukang] results in increased expression of DPYSL5 mRNA (PMID 27392435)
- [Cisplatin co-treated with jinfukang] results in increased expression of DQX1 mRNA (PMID 27392435)
- [Cisplatin co-treated with jinfukang] results in increased expression of DRAXIN mRNA (PMID 27392435)
- [Cisplatin co-treated with jinfukang] results in increased expression of DRC10 mRNA (PMID 27392435)
- [Cisplatin co-treated with jinfukang] results in decreased expression of DRC2 mRNA (PMID 27392435)
- [Cisplatin co-treated with jinfukang] results in decreased expression of DRD4 mRNA (PMID 27392435)
- [Cisplatin co-treated with jinfukang] results in decreased expression of DRG1 mRNA (PMID 27392435)
- [Cisplatin co-treated with jinfukang] results in decreased expression of DSC2 mRNA (PMID 27392435)
- [Cisplatin co-treated with jinfukang] results in increased expression of DSC3 mRNA (PMID 27392435)
- [Cisplatin co-treated with jinfukang] results in increased expression of DSN1 mRNA (PMID 27392435)
- [Cisplatin co-treated with jinfukang] results in increased expression of DSTNP2 mRNA (PMID 27392435)
- [Cisplatin co-treated with jinfukang] results in increased expression of DTX4 mRNA (PMID 27392435)
- [Cisplatin co-treated with jinfukang] results in increased expression of DUBR mRNA (PMID 27392435)
- Cisplatin promotes the reaction [jinfukang results in decreased expression of DUSP1 mRNA] (PMID 27392435)
- jinfukang promotes the reaction [Cisplatin results in decreased expression of DUSP1 mRNA] (PMID 27392435)
- [Cisplatin co-treated with jinfukang] results in increased expression of DUSP14 mRNA (PMID 27392435)
- [Cisplatin co-treated with jinfukang] results in increased expression of DUSP15 mRNA (PMID 27392435)
- [Cisplatin co-treated with jinfukang] results in increased expression of DUSP19 mRNA (PMID 27392435)
- [Cisplatin co-treated with jinfukang] results in increased expression of DUSP22 mRNA (PMID 27392435)
- [Cisplatin co-treated with jinfukang] results in decreased expression of DUSP6 mRNA (PMID 27392435)
- [Cisplatin co-treated with jinfukang] results in decreased expression of DUSP8 mRNA (PMID 27392435)
- [Cisplatin co-treated with jinfukang] results in increased expression of DYNC2I2 mRNA (PMID 27392435)
- [Cisplatin co-treated with jinfukang] results in increased expression of DYNLT4 mRNA (PMID 27392435)
- [Cisplatin co-treated with jinfukang] results in decreased expression of DYRK2 mRNA (PMID 27392435)
- [Cisplatin co-treated with jinfukang] results in decreased expression of DYRK4 mRNA (PMID 27392435)
- [Cisplatin co-treated with jinfukang] results in decreased expression of E2F5 mRNA (PMID 27392435)
- [Cisplatin co-treated with jinfukang] results in decreased expression of EBF1 mRNA (PMID 27392435)
- [Cisplatin co-treated with jinfukang] results in decreased expression of EBF4 mRNA (PMID 27392435)
- [Cisplatin co-treated with jinfukang] results in increased expression of EBI3 mRNA (PMID 27392435)
- [Cisplatin co-treated with jinfukang] results in increased expression of ECHDC2 mRNA (PMID 27392435)
- [Cisplatin co-treated with jinfukang] results in decreased expression of ECT2 mRNA (PMID 27392435)
- [Cisplatin co-treated with jinfukang] results in increased expression of EEF2K mRNA (PMID 27392435)
- [Cisplatin co-treated with jinfukang] results in increased expression of EEIG1 mRNA (PMID 27392435)
- [Cisplatin co-treated with jinfukang] results in increased expression of EFCAB10 mRNA (PMID 27392435)
- [Cisplatin co-treated with jinfukang] results in increased expression of EFCAB11 mRNA (PMID 27392435)
- [Cisplatin co-treated with jinfukang] results in decreased expression of EFCAB6 mRNA (PMID 27392435)
- [Cisplatin co-treated with jinfukang] results in decreased expression of EFNA2 mRNA (PMID 27392435)
- [Cisplatin co-treated with jinfukang] results in increased expression of EFNA3 mRNA (PMID 27392435)
- [Cisplatin co-treated with jinfukang] results in increased expression of EFNA4 mRNA (PMID 27392435)
- [Cisplatin co-treated with jinfukang] results in increased expression of EFNB1 mRNA (PMID 27392435)
- [Cisplatin co-treated with jinfukang] results in decreased expression of EFNB2 mRNA (PMID 27392435)
- Cisplatin promotes the reaction [jinfukang results in increased expression of EGLN3 mRNA] (PMID 27392435)
- jinfukang promotes the reaction [Cisplatin results in increased expression of EGLN3 mRNA] (PMID 27392435)
- [Cisplatin co-treated with jinfukang] results in decreased expression of EGR1 mRNA (PMID 27392435)
- [Cisplatin co-treated with jinfukang] results in increased expression of EGR2 mRNA (PMID 27392435)
- [Cisplatin co-treated with jinfukang] results in increased expression of EHBP1L1 mRNA (PMID 27392435)
- [Cisplatin co-treated with jinfukang] results in increased expression of EHD3 mRNA (PMID 27392435)
- [Cisplatin co-treated with jinfukang] results in increased expression of EHF mRNA (PMID 27392435)
- [Cisplatin co-treated with jinfukang] results in increased expression of EHHADH mRNA (PMID 27392435)
- [Cisplatin co-treated with jinfukang] results in increased expression of EHMT2 mRNA (PMID 27392435)
- [Cisplatin co-treated with jinfukang] results in increased expression of EI24 mRNA (PMID 27392435)
- [Cisplatin co-treated with jinfukang] results in decreased expression of EID2 mRNA (PMID 27392435)
- [Cisplatin co-treated with jinfukang] results in increased expression of EID2B mRNA (PMID 27392435)
- [Cisplatin co-treated with jinfukang] results in decreased expression of EIF1 mRNA (PMID 27392435)
- [Cisplatin co-treated with jinfukang] results in increased expression of EIF2D mRNA (PMID 27392435)
- [Cisplatin co-treated with jinfukang] results in decreased expression of EIF3J mRNA (PMID 27392435)
- [Cisplatin co-treated with jinfukang] results in increased expression of EIF3J-DT mRNA (PMID 27392435)
- [Cisplatin co-treated with jinfukang] results in decreased expression of EIF4A1 mRNA (PMID 27392435)
- [Cisplatin co-treated with jinfukang] results in decreased expression of EIF4E mRNA (PMID 27392435)
- Cisplatin promotes the reaction [jinfukang results in decreased expression of EIF5A mRNA] (PMID 27392435)
- jinfukang promotes the reaction [Cisplatin results in decreased expression of EIF5A mRNA] (PMID 27392435)
- [Cisplatin co-treated with jinfukang] results in decreased expression of EIF5A2 mRNA (PMID 27392435)
- [Cisplatin co-treated with jinfukang] results in increased expression of ELAC1 mRNA (PMID 27392435)
- [Cisplatin co-treated with jinfukang] results in increased expression of ELAPOR1 mRNA (PMID 27392435)
- [Cisplatin co-treated with jinfukang] results in decreased expression of ELF1 mRNA (PMID 27392435)
- [Cisplatin co-treated with jinfukang] results in increased expression of ELF3 mRNA (PMID 27392435)
- [Cisplatin co-treated with jinfukang] results in decreased expression of ELK1 mRNA (PMID 27392435)
- [Cisplatin co-treated with jinfukang] results in increased expression of ELL3 mRNA (PMID 27392435)
- [Cisplatin co-treated with jinfukang] results in increased expression of ELMO2 mRNA (PMID 27392435)
- [Cisplatin co-treated with jinfukang] results in increased expression of ELOVL3 mRNA (PMID 27392435)
- [Cisplatin co-treated with jinfukang] results in decreased expression of ELP4 mRNA (PMID 27392435)
- [Cisplatin co-treated with jinfukang] results in decreased expression of EMC9 mRNA (PMID 27392435)
- [Cisplatin co-treated with jinfukang] results in increased expression of EMILIN3 mRNA (PMID 27392435)
- [Cisplatin co-treated with jinfukang] results in decreased expression of EML1 mRNA (PMID 27392435)
- [Cisplatin co-treated with jinfukang] results in increased expression of EML2 mRNA (PMID 27392435)
- [Cisplatin co-treated with jinfukang] results in increased expression of EML2-AS1 mRNA (PMID 27392435)
- [Cisplatin co-treated with jinfukang] results in decreased expression of EML5 mRNA (PMID 27392435)
- [Cisplatin co-treated with jinfukang] results in increased expression of EMX1 mRNA (PMID 27392435)
- [Cisplatin co-treated with jinfukang] results in decreased expression of ENAH mRNA (PMID 27392435)
- [Cisplatin co-treated with jinfukang] results in increased expression of ENDOD1 mRNA (PMID 27392435)
- [Cisplatin co-treated with jinfukang] results in increased expression of ENGASE mRNA (PMID 27392435)
- [Cisplatin co-treated with jinfukang] results in decreased expression of ENO1-AS1 mRNA (PMID 27392435)
- [Cisplatin co-treated with jinfukang] results in decreased expression of ENO3 mRNA (PMID 27392435)
- [Cisplatin co-treated with jinfukang] results in decreased expression of ENO4 mRNA (PMID 27392435)
- [Cisplatin co-treated with jinfukang] results in increased expression of ENPP4 mRNA (PMID 27392435)
- [Cisplatin co-treated with jinfukang] results in increased expression of ENTPD1 mRNA (PMID 27392435)
- [Cisplatin co-treated with jinfukang] results in increased expression of ENTPD2 mRNA (PMID 27392435)
- [Cisplatin co-treated with jinfukang] results in increased expression of ENTPD5 mRNA (PMID 27392435)
- [Cisplatin co-treated with jinfukang] results in decreased expression of ENTPD7 mRNA (PMID 27392435)
- [Cisplatin co-treated with jinfukang] results in increased expression of ENTREP3 mRNA (PMID 27392435)
- [Cisplatin co-treated with jinfukang] results in decreased expression of EP300 mRNA (PMID 27392435)
- [Cisplatin co-treated with jinfukang] results in increased expression of EPB41L1 mRNA (PMID 27392435)
- [Cisplatin co-treated with jinfukang] results in decreased expression of EPB41L2 mRNA (PMID 27392435)
- [Cisplatin co-treated with jinfukang] results in decreased expression of EPHA5 mRNA (PMID 27392435)
- [Cisplatin co-treated with jinfukang] results in decreased expression of EPHB2 mRNA (PMID 27392435)
- [Cisplatin co-treated with jinfukang] results in increased expression of EPHB3 mRNA (PMID 27392435)
- [Cisplatin co-treated with jinfukang] results in increased expression of EPHB4 mRNA (PMID 27392435)
- [Cisplatin co-treated with jinfukang] results in increased expression of EPHX1 mRNA (PMID 27392435)
- [Cisplatin co-treated with jinfukang] results in increased expression of EPHX2 mRNA (PMID 27392435)
- [Cisplatin co-treated with jinfukang] results in increased expression of EPN3 mRNA (PMID 27392435)
- [Cisplatin co-treated with jinfukang] results in decreased expression of EPOP mRNA (PMID 27392435)
- [Cisplatin co-treated with jinfukang] results in increased expression of EPOR mRNA (PMID 27392435)
- [Cisplatin co-treated with jinfukang] results in increased expression of EPS8L2 mRNA (PMID 27392435)
- [Cisplatin co-treated with jinfukang] results in increased expression of EPS8L3 mRNA (PMID 27392435)
- [Cisplatin co-treated with jinfukang] results in increased expression of ERAP1 mRNA (PMID 27392435)
- [Cisplatin co-treated with jinfukang] results in increased expression of ERAP2 mRNA (PMID 27392435)
- [Cisplatin co-treated with jinfukang] results in decreased expression of ERCC6L2 mRNA (PMID 27392435)
- [Cisplatin co-treated with jinfukang] results in decreased expression of EREG mRNA (PMID 27392435)
- [Cisplatin co-treated with jinfukang] results in increased expression of ERG28 mRNA (PMID 27392435)
- [Cisplatin co-treated with jinfukang] results in increased expression of ERO1B mRNA (PMID 27392435)
- [Cisplatin co-treated with jinfukang] results in decreased expression of ESAM mRNA (PMID 27392435)
- [Cisplatin co-treated with jinfukang] results in increased expression of ESRP2 mRNA (PMID 27392435)
- [Cisplatin co-treated with jinfukang] results in increased expression of ESYT2 mRNA (PMID 27392435)
- [Cisplatin co-treated with jinfukang] results in increased expression of ETHE1 mRNA (PMID 27392435)
- Cisplatin promotes the reaction [jinfukang results in decreased expression of ETS1 mRNA] (PMID 27392435)
- jinfukang promotes the reaction [Cisplatin results in decreased expression of ETS1 mRNA] (PMID 27392435)
- [Cisplatin co-treated with jinfukang] results in decreased expression of EVA1A mRNA (PMID 27392435)
- [Cisplatin co-treated with jinfukang] results in increased expression of EVA1B mRNA (PMID 27392435)
- [Cisplatin co-treated with jinfukang] results in increased expression of EXO5 mRNA (PMID 27392435)
- [Cisplatin co-treated with jinfukang] results in increased expression of EXOC3-AS1 mRNA (PMID 27392435)
- [Cisplatin co-treated with jinfukang] results in decreased expression of EXOC3L2 mRNA (PMID 27392435)
- [Cisplatin co-treated with jinfukang] results in decreased expression of EXOC4 mRNA (PMID 27392435)
- [Cisplatin co-treated with jinfukang] results in decreased expression of EXOSC6 mRNA (PMID 27392435)
- [Cisplatin co-treated with jinfukang] results in decreased expression of EXT1 mRNA (PMID 27392435)
- [Cisplatin co-treated with jinfukang] results in decreased expression of F2RL1 mRNA (PMID 27392435)
- [Cisplatin co-treated with jinfukang] results in increased expression of F2RL2 mRNA (PMID 27392435)
- [Cisplatin co-treated with jinfukang] results in increased expression of F8 mRNA (PMID 27392435)
- [Cisplatin co-treated with jinfukang] results in increased expression of FAAP24 mRNA (PMID 27392435)
- [Cisplatin co-treated with jinfukang] results in increased expression of FADS1 mRNA (PMID 27392435)
- [Cisplatin co-treated with jinfukang] results in increased expression of FADS2 mRNA (PMID 27392435)
- [Cisplatin co-treated with jinfukang] results in increased expression of FADS3 mRNA (PMID 27392435)
- Cisplatin promotes the reaction [jinfukang results in decreased expression of FAF1 mRNA] (PMID 27392435)
- jinfukang promotes the reaction [Cisplatin results in decreased expression of FAF1 mRNA] (PMID 27392435)
- [Cisplatin co-treated with jinfukang] results in increased expression of FAH mRNA (PMID 27392435)
- [Cisplatin co-treated with jinfukang] results in decreased expression of FAM110B mRNA (PMID 27392435)
- [Cisplatin co-treated with jinfukang] results in increased expression of FAM118A mRNA (PMID 27392435)
- [Cisplatin co-treated with jinfukang] results in increased expression of FAM120A2P mRNA (PMID 27392435)
- [Cisplatin co-treated with jinfukang] results in increased expression of FAM131C mRNA (PMID 27392435)
- [Cisplatin co-treated with jinfukang] results in decreased expression of FAM133A mRNA (PMID 27392435)
- [Cisplatin co-treated with jinfukang] results in decreased expression of FAM133B mRNA (PMID 27392435)
- [Cisplatin co-treated with jinfukang] results in decreased expression of FAM135A mRNA (PMID 27392435)
- [Cisplatin co-treated with jinfukang] results in increased expression of FAM13C mRNA (PMID 27392435)
- [Cisplatin co-treated with jinfukang] results in increased expression of FAM149A mRNA (PMID 27392435)
- [Cisplatin co-treated with jinfukang] results in increased expression of FAM153CP mRNA (PMID 27392435)
- [Cisplatin co-treated with jinfukang] results in increased expression of FAM168A mRNA (PMID 27392435)
- [Cisplatin co-treated with jinfukang] results in decreased expression of FAM168B mRNA (PMID 27392435)
- [Cisplatin co-treated with jinfukang] results in decreased expression of FAM171A1 mRNA (PMID 27392435)
- [Cisplatin co-treated with jinfukang] results in increased expression of FAM171B mRNA (PMID 27392435)
- [Cisplatin co-treated with jinfukang] results in increased expression of FAM185A mRNA (PMID 27392435)
- [Cisplatin co-treated with jinfukang] results in decreased expression of FAM193A mRNA (PMID 27392435)
- [Cisplatin co-treated with jinfukang] results in decreased expression of FAM200A mRNA (PMID 27392435)
- [Cisplatin co-treated with jinfukang] results in decreased expression of FAM209A mRNA (PMID 27392435)
- [Cisplatin co-treated with jinfukang] results in decreased expression of FAM209B mRNA (PMID 27392435)
- [Cisplatin co-treated with jinfukang] results in increased expression of FAM210B mRNA (PMID 27392435)
- [Cisplatin co-treated with jinfukang] results in increased expression of FAM217B mRNA (PMID 27392435)
- [Cisplatin co-treated with jinfukang] results in increased expression of FAM220A mRNA (PMID 27392435)
- [Cisplatin co-treated with jinfukang] results in increased expression of FAM222A-AS1 mRNA (PMID 27392435)
- [Cisplatin co-treated with jinfukang] results in decreased expression of FAM241A mRNA (PMID 27392435)
- [Cisplatin co-treated with jinfukang] results in decreased expression of FAM24B mRNA (PMID 27392435)
- [Cisplatin co-treated with jinfukang] results in increased expression of FAM25A mRNA (PMID 27392435)
- [Cisplatin co-treated with jinfukang] results in increased expression of FAM41C mRNA (PMID 27392435)
- [Cisplatin co-treated with jinfukang] results in increased expression of FAM47E-STBD1 mRNA (PMID 27392435)
- [Cisplatin co-treated with jinfukang] results in increased expression of FAM50B mRNA (PMID 27392435)
- [Cisplatin co-treated with jinfukang] results in decreased expression of FAM66A mRNA (PMID 27392435)
- [Cisplatin co-treated with jinfukang] results in decreased expression of FAM76B mRNA (PMID 27392435)
- [Cisplatin co-treated with jinfukang] results in increased expression of FAM83D mRNA (PMID 27392435)
- [Cisplatin co-treated with jinfukang] results in decreased expression of FAM83E mRNA (PMID 27392435)
- [Cisplatin co-treated with jinfukang] results in increased expression of FAM83H mRNA (PMID 27392435)
- [Cisplatin co-treated with jinfukang] results in increased expression of FAM86C2P mRNA (PMID 27392435)
- [Cisplatin co-treated with jinfukang] results in decreased expression of FAM86FP mRNA (PMID 27392435)
- [Cisplatin co-treated with jinfukang] results in decreased expression of FAM86HP mRNA (PMID 27392435)
- [Cisplatin co-treated with jinfukang] results in increased expression of FAM86JP mRNA (PMID 27392435)
- [Cisplatin co-treated with jinfukang] results in increased expression of FAM98C mRNA (PMID 27392435)
- [Cisplatin co-treated with jinfukang] results in decreased expression of FANK1 mRNA (PMID 27392435)
- [Cisplatin co-treated with jinfukang] results in decreased expression of FARSB mRNA (PMID 27392435)
- [Cisplatin co-treated with jinfukang] results in increased expression of FASN mRNA (PMID 27392435)
- [Cisplatin co-treated with jinfukang] results in decreased expression of FAT3 mRNA (PMID 27392435)
- [Cisplatin co-treated with jinfukang] results in decreased expression of FAXC mRNA (PMID 27392435)
- [Cisplatin co-treated with jinfukang] results in increased expression of FAXDC2 mRNA (PMID 27392435)
- [Cisplatin co-treated with jinfukang] results in increased expression of FBF1 mRNA (PMID 27392435)
- [Cisplatin co-treated with jinfukang] results in decreased expression of FBXL17 mRNA (PMID 27392435)
- [Cisplatin co-treated with jinfukang] results in decreased expression of FBXL19-AS1 mRNA (PMID 27392435)
- [Cisplatin co-treated with jinfukang] results in increased expression of FBXL2 mRNA (PMID 27392435)
- [Cisplatin co-treated with jinfukang] results in increased expression of FBXL21P mRNA (PMID 27392435)
- [Cisplatin co-treated with jinfukang] results in increased expression of FBXL8 mRNA (PMID 27392435)
- [Cisplatin co-treated with jinfukang] results in increased expression of FBXL9P mRNA (PMID 27392435)
- [Cisplatin co-treated with jinfukang] results in increased expression of FBXO2 mRNA (PMID 27392435)
- [Cisplatin co-treated with jinfukang] results in increased expression of FBXO44 mRNA (PMID 27392435)
- [Cisplatin co-treated with jinfukang] results in increased expression of FBXO48 mRNA (PMID 27392435)
- [Cisplatin co-treated with jinfukang] results in decreased expression of FBXO5 mRNA (PMID 27392435)
- [Cisplatin co-treated with jinfukang] results in increased expression of FCGRT mRNA (PMID 27392435)
- [Cisplatin co-treated with jinfukang] results in increased expression of FCHO1 mRNA (PMID 27392435)
- [Cisplatin co-treated with jinfukang] results in increased expression of FDFT1 mRNA (PMID 27392435)
- [Cisplatin co-treated with jinfukang] results in increased expression of FDX1 mRNA (PMID 27392435)
- [Cisplatin co-treated with jinfukang] results in increased expression of FDXACB1 mRNA (PMID 27392435)
- [Cisplatin co-treated with jinfukang] results in increased expression of FDXR mRNA (PMID 27392435)
- [Cisplatin co-treated with jinfukang] results in increased expression of FECH mRNA (PMID 27392435)
- [Cisplatin co-treated with jinfukang] results in decreased expression of FER mRNA (PMID 27392435)
- [Cisplatin co-treated with jinfukang] results in increased expression of FERMT1 mRNA (PMID 27392435)
- [Cisplatin co-treated with jinfukang] results in decreased expression of FERMT2 mRNA (PMID 27392435)
- [Cisplatin co-treated with jinfukang] results in decreased expression of FES mRNA (PMID 27392435)
- [Cisplatin co-treated with jinfukang] results in increased expression of FEZ1 mRNA (PMID 27392435)
- [Cisplatin co-treated with jinfukang] results in decreased expression of FGB mRNA (PMID 27392435)
- [Cisplatin co-treated with jinfukang] results in decreased expression of FGF1 mRNA (PMID 27392435)
- [Cisplatin co-treated with jinfukang] results in decreased expression of FGF11 mRNA (PMID 27392435)
- [Cisplatin co-treated with jinfukang] results in increased expression of FGF14-AS2 mRNA (PMID 27392435)
- [Cisplatin co-treated with jinfukang] results in decreased expression of FGF2 mRNA (PMID 27392435)
- [Cisplatin co-treated with jinfukang] results in increased expression of FGFBP3 mRNA (PMID 27392435)
- Cisplatin promotes the reaction [jinfukang results in decreased expression of FGFR1 mRNA] (PMID 27392435)
- jinfukang promotes the reaction [Cisplatin results in decreased expression of FGFR1 mRNA] (PMID 27392435)
- [Cisplatin co-treated with jinfukang] results in increased expression of FGFR3 mRNA (PMID 27392435)
- [Cisplatin co-treated with jinfukang] results in decreased expression of FHIP1A mRNA (PMID 27392435)
